MNXR202574: reaction in the MetaNetX namespace

Reaction: NADH + 1-hydroxy-3-methylbutan-2-one + H(+) + NH4(+) = (2S)-2-amino-3-methylbutan-1-ol + NAD(+) + H2O
Mass and charge balanced.
Compounds:
- NADH (MNXM10; chebi:57945), C21H27N7O14P2, charge -2, SMILES NC(=O)C1=CN([C@@H]2O[C@H](COP(=O)([O-])OP(=O)([O-])OC[C@H]3O[C@@H](N4C=NC5=C4N=CN=C5N)[C@H](O)[C@@H]3O)[C@@H](O)[C@H]2O)C=CC1
- 1-hydroxy-3-methylbutan-2-one (MNXM1272000; chebi:195497), C5H10O2, charge 0, SMILES CC(C)C(=O)CO
- H(+) (MNXM1; mnx:PROTON), H, charge 1, SMILES [H+]
- NH4(+) (MNXM729302; chebi:28938), H4N, charge 1, SMILES [H][N+]([H])([H])[H]
- (2S)-2-amino-3-methylbutan-1-ol (MNXM1379583; chebi:195496), C5H14NO, charge 1, SMILES CC(C)[C@H]([NH3+])CO
- NAD(+) (MNXM8; chebi:57540), C21H26N7O14P2, charge -1, SMILES NC(=O)C1=CC=C[N+]([C@@H]2O[C@H](COP(=O)([O-])OP(=O)([O-])OC[C@H]3O[C@@H](N4C=NC5=C4N=CN=C5N)[C@H](O)[C@@H]3O)[C@@H](O)[C@H]2O)=C1
- H2O (WATER; mnx:WATER), H2O, charge 0, SMILES [H]O[H]

The same reaction in each source database:
- Rhea 77011: (2S)-2-amino-3-methylbutan-1-ol + NAD(+) + H2O = 1-hydroxy-3-methylbutan-2-one + NH4(+) + NADH + H(+)
